MNXR111610: R08028

Reaction: Pinobanksin 3-O-acetate = pinobanksin
Not balanced or not checked.
Compounds:
- Pinobanksin 3-O-acetate (MNXM12699; chebi:80490), C17H14O6, charge 0, SMILES CC(=O)O[C@H]1C(=O)C2=C(O)C=C(O)C=C2O[C@@H]1C1=CC=CC=C1
- pinobanksin (MNXM4912; chebi:28103), C15H12O5, charge 0, SMILES O=C1C2=C(O)C=C(O)C=C2O[C@H](C2=CC=CC=C2)[C@H]1O

The same reaction in each source database:
- KEGG R08028: Pinobanksin <=> Pinobanksin 3-O-acetate
- ModelSEED rxn07818 (R08028): Pinobanksin = Pinobanksin 3-O-acetate
